SynGO synapse annotation of Grin2a
GO-CAM causal activity model. Organism: Rattus norvegicus.
Rationale: Fig.2: Electrophysiological Tag of NMDA-R Allows Monitoring of Functional Insertion of Recombinant Receptor into Synapses.. Experimental description: - Species of the over-expressed protein is not stated in the paper. Authors were contacted ([e-mail address], [e-mail address], dd 24/11/2017). Authors answered: "HI, Yes, in both papers (Barria & Malinow, Neuron 2002 and 2005) the receptors are from rat. The original clones were obtained from Nakanishi's lab or Mishina's lab via Yasunori Hayashi. At some point I fully sequenced them and they are a match with the rat sequence deposited in NCBI Cheers Andres"
Gene products: Grin2a

Annotated activities:
1. transmitter-gated monoatomic ion channel activity involved in regulation of postsynaptic membrane potential, enabled by Grin2a [PMID 12160751]
   occurs in: glutamatergic synapse (part of hippocampal formation) [PMID 12160751]